etonogestrel
Homo sapiens, Comparative Toxicogenomics Database, MeSH C044815

Etonogestrel results in increased expression of protein:
- PGR (PMID 11041225)

Etonogestrel results in decreased expression of protein:
- PVF1 (PMID 11041225)

Interactions in context:
- CYP3A4 protein affects the metabolism of etonogestrel (PMID 15963096)

Effects on cell and tissue processes:
- [etonogestrel co-treated with Testosterone] results in decreased spermatogenesis, in Testis (PMID 15535423)
- [testosterone decanoate co-treated with etonogestrel] results in decreased spermatogenesis, in Semen (PMID 18438174)
- [testosterone undecanoate co-treated with etonogestrel] results in decreased spermatogenesis, in Testis (PMID 20839093)
